URA4 (SGD:S000004412)
GO-CAM causal activity model. Organism: Saccharomyces cerevisiae S288C.

Annotated activities:
- URA4 has dihydroorotase activity [mutant phenotype: PMID 2897615]
- URA4 acts in 'de novo' pyrimidine nucleobase biosynthetic process [mutant phenotype: PMID 4550660]
- URA4 acts in pyrimidine nucleotide biosynthetic process [mutant phenotype: PMID 2897615]
- URA4 has zinc ion binding [automatically integrated combinatorial: PMID 30358795]
Other statements:
- URA4 (located in cytoplasm) [high throughput direct assay: PMID 14562095]
- URA4 (located in nucleus) [high throughput direct assay: PMID 14562095]